Reaction: H(+) (MNXM1) + sulfate (MNXM58) + pregnenolone (MNXM735193) = pregnenolone sulfate (MNXM732771) + H2O (WATER)
Mass and charge balanced.

The same reaction in each source database:
- BiGG: H+ + Sulfate + Prgnlone c = H2O H2O + Pregnenolone sulfate
- BiGG: H+ + Prgnlone c + Sulfate = H2O H2O + Pregnenolone sulfate
- KEGG: Pregnenolone + Sulfate <=> 3beta-Hydroxypregn-5-en-20-one sulfate + H2O
- ModelSEED: Sulfate + H+ + Pregnenolone = H2O + Pregnenolone sulfate
- VMH: Water + pregnenolone sulfate => h + sulfate + pregnenolone
- VMH: Water + pregnenolone sulfate => h + pregnenolone + sulfate

Names: Steryl-sulfatase; pregnenolone-sulfate sulfohydrolase; steryl-sulfate sulfohydrolase; Pregnenolone-sulfate sulfohydrolase; R08942; Steryl-sulfate sulfohydrolase; steryl-sulfatase
EC numbers: 3.1.6.2 (steryl-sulfatase)
Source identifiers: BiGG STS4, BiGG STS4r, KEGG R08942, ModelSEED rxn14238, VMH RE1135C, VMH RE1135G, VMH RE1135L, VMH RE1135R
MetaNetX MNXR104608
